Pathway figure: Functional annotations of ESTs of Stevia rebaudiana involved in abiotic stress signaling through computational approach
Paper: Functional annotations of ESTs of Stevia rebaudiana involved in abiotic stress signaling through computational approach. Pravej Alam. Saudi J Biol Sci. 2021 Apr;28(4):2602-2612. PMC8071920, F7a
Possible Homo sapiens genes, matched automatically to the figure's text: BIN2, EBF1, EBF2

Caption: Pathways predictions from Stevia contigs: A)- Plant hormone signal transduction, B)- MAP Kinase signaling pathway.
